GABBR2
Organism: Homo sapiens
Protein name: Gamma-aminobutyric acid type B receptor subunit 2

Ligands in cell-cell communication lists:
GNB3 (Guanine nucleotide-binding protein G(I)/G(S)/G(T) subunit beta-3): listed by CellTalkDB, EMBRACE (via LIANA), LIANA consensus, LRdb, OmniPath ligrecextra, Ramilowski 2015, iTALK; putative; PMID 32196115
gamma-Aminobutyric acid: listed by MEBOCOST, MetaLinksDB; metabolite receptor; metabolite activation; metabolite binding; score 996; PMID 30610899
AGT (Angiotensinogen): listed by NicheNet v1; predicted
APLN (Apelin): listed by NicheNet v1; predicted
C5 (Complement C5): listed by NicheNet v1; predicted
CCL19 (C-C motif chemokine 19): listed by NicheNet v1; predicted
CCL20 (C-C motif chemokine 20): listed by NicheNet v1; predicted
CCL21 (C-C motif chemokine 21): listed by NicheNet v1; predicted
CCL25 (C-C motif chemokine 25): listed by NicheNet v1; predicted
CCL27 (C-C motif chemokine 27): listed by NicheNet v1; predicted
CCL28 (C-C motif chemokine 28): listed by NicheNet v1; predicted
CCL5 (C-C motif chemokine 5): listed by NicheNet v1; predicted
CORT (Cortistatin): listed by NicheNet v1; predicted
CXCL10 (C-X-C motif chemokine 10): listed by NicheNet v1; predicted
CXCL11 (C-X-C motif chemokine 11): listed by NicheNet v1; predicted
CXCL12 (Stromal cell-derived factor 1): listed by NicheNet v1; predicted
CXCL13 (C-X-C motif chemokine 13): listed by NicheNet v1; predicted
CXCL16 (C-X-C motif chemokine 16): listed by NicheNet v1; predicted
CXCL2 (C-X-C motif chemokine 2): listed by NicheNet v1; predicted
CXCL3 (C-X-C motif chemokine 3): listed by NicheNet v1; predicted
CXCL5 (C-X-C motif chemokine 5): listed by NicheNet v1; predicted
CXCL6 (C-X-C motif chemokine 6): listed by NicheNet v1; predicted
CXCL9 (C-X-C motif chemokine 9): listed by NicheNet v1; predicted
D-Mannose: listed by MetaLinksDB; metabolite binding; score 800
GABA (made or released through GAD1+GAD2+SLC32A1): listed by NeuronChatDB; Neurotransmitter
GABA (made or released through SLC32A1+GAD1): listed by CellPhoneDB v5; Signaling by GABA; ligand-receptor
GABA (made or released through SLC32A1+GAD2): listed by CellPhoneDB v5; Signaling by GABA; ligand-receptor
GABA (made or released through SLC6A1+GAD1): listed by CellPhoneDB v5; Signaling by GABA; ligand-receptor
GABA (made or released through SLC6A1+GAD2): listed by CellPhoneDB v5; Signaling by GABA; ligand-receptor
GABA (made or released through SLC6A11+GAD1): listed by CellPhoneDB v5; Signaling by GABA; ligand-receptor
GABA (made or released through SLC6A11+GAD2): listed by CellPhoneDB v5; Signaling by GABA; ligand-receptor
GABA (made or released through SLC6A12+GAD1): listed by CellPhoneDB v5; Signaling by GABA; ligand-receptor
GABA (made or released through SLC6A12+GAD2): listed by CellPhoneDB v5; Signaling by GABA; ligand-receptor
GABA (made or released through SLC6A13+GAD1): listed by CellPhoneDB v5; Signaling by GABA; ligand-receptor
GABA (made or released through SLC6A13+GAD2): listed by CellPhoneDB v5; Signaling by GABA; ligand-receptor
GABA (made or released through SLC6A6+GAD1): listed by CellPhoneDB v5; Signaling by GABA; ligand-receptor
GABA (made or released through SLC6A6+GAD2): listed by CellPhoneDB v5; Signaling by GABA; ligand-receptor
GABA (made or released through SLC6A8+GAD1): listed by CellPhoneDB v5; Signaling by GABA; ligand-receptor
GABA (made or released through SLC6A8+GAD2): listed by CellPhoneDB v5; Signaling by GABA; ligand-receptor
GAD1+SLC32A1: listed by OmniPath ligrecextra; PMID 32871173, 30541966
GAD1+SLC6A1: listed by OmniPath ligrecextra; PMID 32871173, 30541966
GAD1+SLC6A11: listed by OmniPath ligrecextra; PMID 32871173, 30541966
GAD1+SLC6A12: listed by OmniPath ligrecextra; PMID 32871173, 30541966
GAD1+SLC6A13: listed by OmniPath ligrecextra; PMID 32871173, 30541966
GAD1+SLC6A6: listed by OmniPath ligrecextra; PMID 32871173, 30541966
GAD1+SLC6A8: listed by OmniPath ligrecextra; PMID 32871173, 30541966
GAD2+SLC32A1: listed by OmniPath ligrecextra; PMID 32871173, 30541966
GAD2+SLC6A1: listed by OmniPath ligrecextra; PMID 32871173, 30541966
GAD2+SLC6A11: listed by OmniPath ligrecextra; PMID 32871173, 30541966
GAD2+SLC6A12: listed by OmniPath ligrecextra; PMID 32871173, 30541966
GAD2+SLC6A13: listed by OmniPath ligrecextra; PMID 32871173, 30541966
GAD2+SLC6A6: listed by OmniPath ligrecextra; PMID 32871173, 30541966
GAD2+SLC6A8: listed by OmniPath ligrecextra; PMID 32871173, 30541966
GAL (Galanin peptides): listed by NicheNet v1; predicted
INSL5 (Insulin-like peptide INSL5): listed by NicheNet v1; predicted
L-Fucose: listed by MetaLinksDB; metabolite binding; score 800
NPY (Pro-neuropeptide Y): listed by NicheNet v1; predicted
PDYN (Proenkephalin-B): listed by NicheNet v1; predicted
PENK (Proenkephalin-A): listed by NicheNet v1; predicted
PF4 (Platelet factor 4): listed by NicheNet v1; predicted
PMCH (Pro-MCH): listed by NicheNet v1; predicted
PNOC (Prepronociceptin): listed by NicheNet v1; predicted
POMC (Pro-opiomelanocortin): listed by NicheNet v1; predicted
PPBP (Platelet basic protein): listed by NicheNet v1; predicted
PPY (Pancreatic polypeptide prohormone): listed by NicheNet v1; predicted
PYY (Peptide YY): listed by NicheNet v1; predicted
RLN3 (Relaxin-3): listed by NicheNet v1; predicted
SAA1 (Serum amyloid A-1 protein): listed by NicheNet v1; predicted
SLC32A1+GAD1: listed by CellChatDB v2; GABA-B signalling; non-protein signaling; PMID 32871173, 30541966
SLC32A1+GAD2: listed by CellChatDB v2; GABA-B signalling; non-protein signaling; PMID 32871173, 30541966
SLC6A1+GAD1: listed by CellChatDB v2; GABA-B signalling; non-protein signaling; PMID 32871173, 30541966
SLC6A1+GAD2: listed by CellChatDB v2; GABA-B signalling; non-protein signaling; PMID 32871173, 30541966
SLC6A11+GAD1: listed by CellChatDB v2; GABA-B signalling; non-protein signaling; PMID 32871173, 30541966
SLC6A11+GAD2: listed by CellChatDB v2; GABA-B signalling; non-protein signaling; PMID 32871173, 30541966
SLC6A12+GAD1: listed by CellChatDB v2; GABA-B signalling; non-protein signaling; PMID 32871173, 30541966
SLC6A12+GAD2: listed by CellChatDB v2; GABA-B signalling; non-protein signaling; PMID 32871173, 30541966
SLC6A13+GAD1: listed by CellChatDB v2; GABA-B signalling; non-protein signaling; PMID 32871173, 30541966
SLC6A13+GAD2: listed by CellChatDB v2; GABA-B signalling; non-protein signaling; PMID 32871173, 30541966
SLC6A6+GAD1: listed by CellChatDB v2; GABA-B signalling; non-protein signaling; PMID 32871173, 30541966
SLC6A6+GAD2: listed by CellChatDB v2; GABA-B signalling; non-protein signaling; PMID 32871173, 30541966
SLC6A8+GAD1: listed by CellChatDB v2; GABA-B signalling; non-protein signaling; PMID 32871173, 30541966
SLC6A8+GAD2: listed by CellChatDB v2; GABA-B signalling; non-protein signaling; PMID 32871173, 30541966
SST (Somatostatin): listed by NicheNet v1; predicted